Pik3r1: innate immunity interactions
Curated in InnateDB. Organism: Mus musculus.

Ank3 physically interacts with Pik3r1 (physical interaction). coimmunoprecipitation, fibroblast, PMID 16377635
Araf physically interacts with Pik3r1 (physical interaction). coimmunoprecipitation, fibroblast, PMID 10967104
Btk interacts with Pik3r1 (physical association). anti bait coimmunoprecipitation, macrophage, ascites, PMID 18652890
Btk physically interacts with Pik3r1 (physical interaction). gst pull down, macrophage, ascites, PMID 17020802; coimmunoprecipitation, macrophage, ascites, PMID 17020802
Cd28 physically interacts with Pik3r1 (physical interaction). coimmunoprecipitation, T cell, lymph node, PMID 11526404
Complex of 3 interactors (physical association). anti bait coimmunoprecipitation, PMID 17952078
Complex of 3 interactors (physical association). coimmunoprecipitation, T cell, spleen, PMID 18227156
Complex of 3 interactors (physical association). coimmunoprecipitation, dendritic cell, PMID 17008547
GAB1 physically interacts with Pik3r1 (physical interaction). anti tag coimmunoprecipitation, fibroblast, PMID 15351743
Inpp5d physically interacts with Pik3r1 (physical interaction). coimmunoprecipitation, pro-B cell, peripheral blood, PMID 9918857
Irs1 physically interacts with Pik3r1 (physical interaction). coimmunoprecipitation, skeletal muscle, PMID 9988280
Irs2 physically interacts with Pik3r1 (physical interaction). coimmunoprecipitation, B-cell lymphoma cell, PMID 11160325
Lck interacts with Pik3r1 (physical association). affinity chromatography technology, PMID 9115297; coimmunoprecipitation, natural killer cell, spleen, PMID 24036998
Pik3ap1 physically interacts with Pik3r1 (physical interaction). coimmunoprecipitation, lymphocyte, spleen, PMID 11163197
Pik3ca physically interacts with Pik3r1 (physical interaction). coimmunoprecipitation, skeletal muscle, PMID 9988280; coimmunoprecipitation, keratinocyte, PMID 10477752; coimmunoprecipitation, keratinocyte cell line, PMID 15817165; coimmunoprecipitation, fibroblast, PMID 9819398; coimmunoprecipitation, macrophage, ascites, PMID 18250410
Pik3r1 interacts with Fyn (physical association). pull down, PMID 8395016; affinity chromatography technology, PMID 9115297; coimmunoprecipitation, natural killer cell, spleen, PMID 24036998
Pik3r1 interacts with Rac1 (physical association). coimmunoprecipitation, macrophage, ascites, PMID 19118901
Pik3r1 interacts with Sirpa (physical association). anti bait coimmunoprecipitation, macrophage, ascites, PMID 18471880
Pik3r1 physically interacts with Cd19 (physical interaction). coimmunoprecipitation, lymphocyte, spleen, PMID 11163197
Pik3r1 physically interacts with Crk (physical interaction). coimmunoprecipitation, fibroblast, PMID 12878163
Pik3r1 physically interacts with Ctnnb1 (physical interaction). coimmunoprecipitation, keratinocyte cell line, PMID 15817165
Pik3r1 physically interacts with Kit (physical interaction). coimmunoprecipitation, fibroblast, PMID 12878163; two hybrid, PMID 10022833; two hybrid, PMID 10679268
Pik3r1 physically interacts with Pik3cb (physical interaction). coimmunoprecipitation, macrophage, ascites, PMID 18250410
Pik3r1 physically interacts with Pik3cd (physical interaction). coimmunoprecipitation, fibroblast, PMID 9819398
Pik3r1 physically interacts with Ptpn11 (physical interaction). coimmunoprecipitation, pro-B cell, peripheral blood, PMID 10022833
Pparg interacts with Pik3r1 (physical association; Pik3r1 dna). chromatin immunoprecipitation array, fibroblast, embryonic fibroblast cell line, PMID 24859974
Ptk2 interacts with Pik3r1 (physical association). anti bait coimmunoprecipitation, epithelial cell, collecting duct, PMID 15494312
Spp1 interacts with Pik3r1 (physical association). anti tag coimmunoprecipitation, epithelial cell, embryonic kidney cell line, PMID 25436971; coimmunoprecipitation, CD4-positive helper T cell, PMID 25436971
Tal1 interacts with Pik3r1 (physical association; Pik3r1 dna). chromatin immunoprecipitation assay, hematopoietic progenitor cell, hematopoietic cell line, PMID 19346495
Tirap interacts with Pik3r1 (physical association). anti bait coimmunoprecipitation, macrophage, ascites, PMID 19574958
Tlr2 interacts with Pik3r1 (physical association). coimmunoprecipitation, macrophage, ascites, PMID 19118901
Tlr2 physically interacts with Pik3r1 (physical interaction). gst pull down, macrophage, ascites, PMID 17020802